Relations of Homo sapiens LNP1 in Comparative Toxicogenomics Database, through Pathway Commons

LNP1 is affected by 17beta-estradiol [PMID 22574217]; FR900359 [PMID 37730182]; N(alpha)-methyl-L-tryptophan [PMID 31054353]; aflatoxin B1 [PMID 27153756]; benzo[a]pyrene [PMID 21632981]; bis(2-ethylhexyl) phthalate [PMID 28412506]; cyclosporin A [PMID 25562108]; methylisothiazolinone [PMID 31629900]; nickel atom [PMID 24768652]; quercetin [PMID 21632981]; sunitinib [PMID 31533062]; valproic acid [PMID 19101580, 25979313].